Decreased, 5-HT3 leads to Increased, seizure
Key event relationship 1530, AOP-Wiki
Upstream event: Decreased, 5-HT3
Downstream event: Increased, seizure

Part of:
- Serotonin transporter activation to seizure (AOP 223)